A KEGG ortholog group

Reactions catalysed
  dTDP-2,6-dideoxy-D-kanosamine <=> dTDP-D-angolosamine (R08929)

Pathways
  Polyketide sugar unit biosynthesis (map00523)
  Metabolic pathways (map01100)
  Biosynthesis of secondary metabolites (map01110)
  Biosynthesis of nucleotide sugars (map01250)

Modules
  dTDP-D-angolosamine biosynthesis (M00803)

This ortholog is N,N-dimethyltransferase.
KEGG ortholog K13332
Symbol: angMI

References
  Schell U et al. Engineered biosynthesis of hybrid macrolide polyketides containing D-angolosamine and D-mycaminose moieties. Org Biomol Chem 6:3315-27 (2008) doi:10.1039/b807914e
